Pathway figure: SRC-1 and SRC-2 serve critical roles in developmental regulation of 11Beta-HSD1 expression by glucocorticoids and cytokines
Paper: Decreased 11β-Hydroxysteroid Dehydrogenase 1 (HSD1) in Lungs of Steroid Receptor Coactivator (Src)-1/-2 Double-Deficient Fetal Mice is Caused by Impaired Glucocorticoid and Cytokine Signaling. Jingfei Chen, et al. FASEB J. ;34(12):16243-16261. PMC7713510, F6
Possible Homo sapiens genes, matched automatically to the figure's text: GC, TNF, IL1B

Caption: During late gestation, coregulators, SRC-1 and SRC-2 serve essential and cooperative roles in mediating the stimulatory actions of glucocorticoids and cytokines on expression of the gene encoding 11β-HSD1 in fetal lung. These stimulatory effects of SRCs are mediated via two different pathways - one involving glucocorticoids acting via GR (left panel), which selectively binds to the C/ebpβ promoter in MFL to increase C/ebpβ transcription in a Src-1/-2-dependent manner. The increase in C/ebpβ transcriptional activity can cause increased C/EBPα expression. The other pathway involving proinflammatory cytokines (IL-1β and TNFα) (right panel), which increase markedly in the fetal lung near term, is mediated, in part by increased NF-κB transcriptional activity, which also is SRC-dependent. The increased IL-1β and TNFα promote phosphorylation, activation, and nuclear translocation of C/EBPβ and NF-κB. These glucocorticoid and cytokine regulated pathways thus converge on transcriptional activation of C/ebpβ, C/ebpα and NF-κB, which act cooperatively to increase 11β-hsd1 gene expression. The active glucocorticoids that are synthesized can then act in a positive feed-forward loop to increase GR transcriptional activity, resulting in a further increase in 11β-hsd1 expression, as well as other GR-responsive genes.
